One subsystem of iAB_RBC_283, a genome-scale metabolic model of Homo sapiens: 9 reactions and 10 genes.

- N-Acetyl-D-glucosamine <=> N-Acetyl-D-mannosamine in the cytosol. N-acetylglucosamine 2-epimerase (EC 5.1.3.8), encoded by RENBP.
- N-Acetylneuraminate <=> N-Acetyl-D-mannosamine + Pyruvate in the cytosol. N-Acetylneuraminate lyase (EC 4.1.3.3), encoded by NANS.
- N-Acetyl-D-mannosamine + ATP => N-Acetyl-D-mannosamine 6-phosphate + ADP + H+ in the cytosol. N-acetyl-D-mannosamine kinase (EC 2.7.1.60), encoded by NAGK.
- N-Acetyl-D-mannosamine 6-phosphate + H2O + Phosphoenolpyruvate => N-Acetylneuraminate 9-phosphate + Phosphate in the cytosol. N-Acetylneuraminate 9-phosphate pyruvate-lyase (pyruvate-phosphorylating) (EC 2.5.1.57), encoded by NANS.
- N-Acetylneuraminate 9-phosphate + H2O => N-Acetylneuraminate + Phosphate in the cytosol. N-Acetylneuraminate 9-phosphate phosphohydrolase (EC 3.1.3.29), encoded by NANP.
- N-Acetyl-D-glucosamine + ATP => N-Acetyl-D-glucosamine 6-phosphate + ADP + H+ in the cytosol. N-acetylglucosamine kinase (EC 2.7.1.59), encoded by NAGK.
- N-Acetyl-D-glucosamine 6-phosphate + H2O => Acetate + D-Glucosamine 6-phosphate in the cytosol. N-acetylglucosamine-6-phosphate deacetylase (EC 3.5.1.25), encoded by Cgi_14_AT1.
- D-Glucosamine 6-phosphate + H2O => D-Fructose 6-phosphate + Ammonium in the cytosol. Glucosamine-6-phosphate deaminase (EC 3.5.99.6), encoded by GNPDA1.
- ATP + D-Glucosamine => ADP + D-Glucosamine 6-phosphate + H+ in the cytosol. Hexokinase (D-glucosamine:ATP) (EC 2.7.1.1, 2.7.1.8), encoded by HK1 or HK1 or HK1 or Flj22761_AT1 or HK2 or HK1 or HK3 or HK1.

Genes: RENBP, NAGK, NANS, NANP, Cgi_14_AT1, HK1, Flj22761_AT1, HK2, HK3, GNPDA1

Subsystem: Aminosugar Metabolism